Pathway figure: The regulatory roles of different sirtuins in the reprogramming of human skin fibroblasts to generate induced pluripotent stem cells
Paper: Current understanding and future perspectives of the roles of sirtuins in the reprogramming and differentiation of pluripotent stem cells. Yi-Chao Hsu, et al. Exp Biol Med (Maywood). 2018 Mar;243(6):563-575. PMC5882022, Figure 1
Text mining of the figure suggests these Homo sapiens genes: SIRT4, STAT3, LIF, SIRT7, SIRT5, SIRT3, NMNAT3, MIR766, SIRT6, SIRT1, SIRT2, MIR200C

Caption: Schematic illustration of the regulatory roles of different sirtuins in the reprogramming of human skin fibroblasts to generate induced pluripotent stem cells. Sirtuin1 (SIRT1) has been shown to positively regulate the formation of iPSCs through the miR34–SIR1–p53 axis. Furthermore, many miRNAs, such as miRNA-181a, miRNA181b, miR-9, miR-204, miR-199a/b, and miR135a have been identified to negatively regulate the expression of SIRT1. By contrast, the expression of SIRT2 has been shown to be downregulated during the formation of iPSCs. The expression of SIRT2 can be negatively regulated by miR200c. SIRT3 and SIRT6 have been shown to play important roles to enable senescent skin fibroblasts to be reprogrammed into iPSCs through upregulation of the expression of antioxidant enzymes such as catalase and MnSOD, and thereby leading to a decrease of ROS production. SIRT4 has been shown to negatively regulate the senescence of skin fibroblasts that are exposed to UV irradiation. SIRT5 can negatively regulate the ground state pluripotency of naïve iPSCs through downregulation of the LIF/JAK/STAT3 pathway. The role of SIRT7 in promoting mesenchymal-to-epithelial transition (MET) is yet to be determined since MET is crucial for the successful reprogramming of skin fibroblasts to iPSCs. (A color version of this figure is available in the online journal.)
